# Methdilazine (INN)
KEGG drug D04979
Also called: Tacaryl (TN)

Properties
Formula: C18H20N2S
Exact mass: 296.1347
Mol weight: 296.43

Efficacy
Antipruritic

Targets
HRH1

Pathways of the targets
Neuroactive ligand-receptor interaction (hsa04080)
Inflammatory mediator regulation of TRP channels (hsa04750)

Classification
Anatomical Therapeutic Chemical (ATC) classification > R RESPIRATORY SYSTEM > R06 ANTIHISTAMINES FOR SYSTEMIC USE > R06A ANTIHISTAMINES FOR SYSTEMIC USE > R06AD Phenothiazine derivatives > R06AD04 Methdilazine
Risk category of Japanese OTC drugs > Second-class OTC drugs > Inorganic and organic chemicals > Methdilazine
Target-based classification of drugs > G Protein-coupled receptors > Rhodopsin family > Histamine > HRH1

Comment
Phenothiazine derivative
Same as: C07175
ATC code: R06AD04
Chemical structure group: DG01103

Cross-references
CAS: 1982-37-2
PubChem: 47206710
ChEBI: 6823
LigandBox: D04979
J-GLOBAL: J7.838G
